# RAB2A
Organism: Homo sapiens
Identifier: P61019
Protein name: Ras-related protein Rab-2A

Regulation collected from pathway and interaction resources:
FOXP3 (Forkhead box protein P3) regulates transcription of RAB2A [HTRIdb; PMID 20554955]
Binding partners, no direction known: BLZF1 [HINT, HPRD, HuRI, IntAct; PMID 11739401, 25416956, 31515488, 32296183]; FAM114A1 [HuRI, IntAct; PMID 25416956, 31515488, 32296183]; GARIN1A [HINT, HuRI, IntAct; PMID 33961781, 32296183]; GARIN6 [HPRD, HuRI, IntAct; PMID 16189514, 25416956, 32296183]; GDI2 [HINT, HPRD, SPIKE; PMID 10512627, 35271311, 16189514]; GOLGA2 [HINT, HPRD, IntAct, Lit-BM-17, SPIKE; PMID 11739401, 35271311, 16189514, 25416956, 32296183]; GORASP2 [HINT, HPRD, SPIKE; PMID 11739401, 35271311, 16713569]; STAMBPL1 [HuRI, IntAct; PMID 21516116, 25416956, 32296183]; TBC1D25 [HINT, HuRI; PMID 16923123]

Intercellular roles and location: intracellular